Pathway figure: Replication-Coupled Dilution of H4K20me2 Guides 53BP1 to Pre-replicative Chromatin
Paper: Replication-Coupled Dilution of H4K20me2 Guides 53BP1 to Pre-replicative Chromatin. Stefania Pellegrino, et al. Cell Rep. 2017 May 30;19(9):1819-1831. PMC5857200, F6

Caption: Replication-coupled dilution of H4K20me2 in nascent chromatin, together with concomitantly increased concentrations of unmethylated H4K20, which helps recruit components of the HDR machinery (), complement global HDR-promoting signaling events by providing a means to locally discriminate pre- from post-replicative chromatin throughout S phase. DSBs in unreplicated DNA are associated with a high density of H4K20me2, allowing high-affinity bivalent chromatin binding of 53BP1 and its downstream effectors to efficiently inhibit DNA end resection. In contrast, DSBs in replicated DNA are associated with a lower density of H4K20me2 (and higher density of H4K20me0) resulting in a reduced affinity of 53BP1, thus lowering the threshold for its displacement by the HR machinery.
